Acot5 (MGI:MGI:2384969)
GO-CAM causal activity model. Organism: Mus musculus.

Annotated activities:
- Acot5 has fatty acyl-CoA hydrolase activity [direct assay: PMID 15007068]
Other statements:
- Acot5 (located in cytosol) [direct assay: PMID 15007068]